Pathway: coenzyme A biosynthesis
Organism: Dictyoglomus thermophilum (strain ATCC 35947 / DSM 3960 / H-6-12)

Class: Cofactor biosynthesis

Sub-pathway: CoA from (R)-pantothenate
Step 4 of 5: Phosphopantetheine adenylyltransferase, gene coaD (DICTH_1014), UniProt B5YEA6, EC 2.7.7.3
  (R)-4'-phosphopantetheine + ATP + H(+) = 3'-dephospho-CoA + diphosphate [RHEA:19801]
  Cofactors: Mg(2+)
  Location: Cytoplasm
  Function: Reversibly transfers an adenylyl group from ATP to 4'-phosphopantetheine, yielding dephospho-CoA (dPCoA) and pyrophosphate.
  Evidence for the pathway: by sequence model
